Pathway figure: Schematic mechanism of ANO1 activation in VSMC
Paper: The emerging role of anoctamin-1 in cardiac and cerebrovascular diseases. Jia-qi Zhang, et al. Front Cardiovasc Med. 2025;12(NA). PMC12592175, F2
Possible Homo sapiens genes, matched automatically to the figure's text: TRPC6, ANO1, RHOA

Caption: Schematic mechanism of ANO1 activation in VSMC. NKCC1 accumulates substantial Cl− in VSMCs and elevates the driving force for Cl− efflux. Exposed to vasoconstrictors, GqPCR is activated, and PIP2 is quickly converted to IP3 and DAG. ANO1 is directly activated by Ca2+ releasing from the SR via the IP3R or RyR. TRPC6 channel in cerebral arteries also contributes to elevated Ca2+ levels. Activation of ANO1 triggers Cl− outflow and depolarizes the membrane potential, leading to LTCC opening, which causes higher levels of intracellular Ca2+. The Ca2+- calmodulin complex induces phosphorylation of MLCK to constrict smooth muscle. Additionally, ANO1 is involved in Ang II-induced cerebral constriction via activating RhoA/ROCK signaling pathway, elevating the phosphorylation of MYPT1 and subsequent inhibition of MLCP. ANO1, Anoctamin-1; DAG, diacylglycerol; GqPCR, Gq protein coupled receptors; IP3, inositol trisphosphate; IP3R, IP3 receptors; LTCC, L-type calcium channels; MLCK, myosin light chain protein kinase; MLCP, myosin light chain phosphorylase; MYPT1:myosin phosphatase targeting subunit 1; NKCC1, Na+-K+-2Cl− cotransporter 1; PIP2, phosphatidylinositol 4,5-bisphosphate; RyR, ryanodine receptors; SR, sarcoplasmic reticulum; VSMC, vascular smooth muscle cells
